# [Cytochrome c]-arginine
KEGG compound C15528

Properties:
Formula: C7H13N5O2R2

Reactions:
S-Adenosyl-L-methionine + [Cytochrome c]-arginine <=> S-Adenosyl-L-homocysteine + [Cytochrome c]-N(omega)-methylarginine (R07239)

Cross-references:
PubChem: 17396520
